Pathway figure: Characteristics of the interplay among RIPPLY2, TBX6, and MESP2 and their relation in the notch signaling pathway and L/R axis determination
Paper: Rare Variants in the Notch Signaling Pathway Describe a Novel Type of Autosomal Recessive Klippel–Feil Syndrome. Ender Karaca, et al. Am J Med Genet A. ;167A(11):2795-2799. PMC4837953, F2
Text mining of the figure suggests these Homo sapiens genes: TBX6, MESP2, RIPPLY2, NODAL

Caption: Characteristics of the interplay among RIPPLY2, TBX6, and MESP2 and their relation in the notch signaling pathway and L/R axis determination. RIPPLY2 is negatively regulating TBX6 via transcriptional repression and protein elimination. TBX6 is proposed to regulate asymmetric nodal expression through DII1 expression and notch signaling. This scheme was prepared based on the functional data provided by and . Green arrows represent activation and red lines represent inhibition.
